A human disease entry

[Pathogens]
Sarcoptes scabiei

[Drugs]
Phenothrin
Permethrin
Crotamiton

The disease described above: Scabies
KEGG disease H01519
Category: Parasitic infectious disease

Scabies is a disease caused by the ectoparasitic mite Sarcoptes scabiei. Scabies is a contagious cutaneous inflammation and common among many different species of animals. S. scabiei burrows into the skin of their host, reproducing and laying eggs in the burrows. Transmission of the mite commonly occurs by skin-to-skin contact, but with crusted scabies it may also occur through fomites, such as infected clothing or bedding.

[Classification]
Human diseases in ICD-11 classification > 01 Certain infectious or parasitic diseases > Parasitic diseases > Infestations by ectoparasites > 1G04  Scabies
Genome-based classification of infectious diseases > Parasitic infections (animals) > Infections caused by arthropods

[Cross-references]
ICD-11: 1G04
MeSH: D012532
MedlinePlus: 000830

[References]
Fischer K et al. Scabies: important clinical consequences explained by new molecular studies. Adv Parasitol 79:339-73 (2012) doi:10.1016/B978-0-12-398457-9.00005-6
